A biochemical reaction

Equation
dTDP-4-deoxy-4-thio-alpha-D-digitoxose + Calicheamicin T0 <=> dTDP + 4-Deoxy-4-thio-alpha-D-digitoxosyl-calicheamicin T0

Compounds
- dTDP (C00363, C10H16N2O11P2)
- Calicheamicin T0 (C21338, C24H28N2O9S3)
- 4-Deoxy-4-thio-alpha-D-digitoxosyl-calicheamicin T0 (C21339, C30H38N2O11S4)
- dTDP-4-deoxy-4-thio-alpha-D-digitoxose (C21349, C16H26N2O13P2S)

Substrate-product pairs
- dTDP / dTDP-4-deoxy-4-thio-alpha-D-digitoxose (RC00005)
- Calicheamicin T0 / 4-Deoxy-4-thio-alpha-D-digitoxosyl-calicheamicin T0 (RC03434)

Pathways
- Biosynthesis of enediyne antibiotics (map01059)
- Metabolic pathways (map01100)
- Biosynthesis of secondary metabolites (map01110)

Modules
- Calicheamicin biosynthesis, calicheamicinone => calicheamicin (M00833)

The reaction described above: dTDP-4-deoxy-4-thio-alpha-D-digitoxose:calicheamicin-T0 4-deoxy-4-thio-alpha-D-digitoxosyltransferase
KEGG reaction R11418

Enzymes
- (EC 2.4.1.-)

Orthologs
- calicheamicin 4-deoxy-4-thio-alpha-D-digitoxosyltransferase (calG2, K21260)
